MNXR167215: reaction in the MetaNetX namespace

Reaction: malonyl-CoA + (17Z,20Z,23Z,26Z,29Z)-dotriacontapentaenoyl-CoA + H(+) = CO2 + 3-oxo-(19Z,22Z,25Z,28Z,31Z)-tetratriacontapentaenoyl-CoA + CoA
Mass and charge balanced.
Compounds:
- malonyl-CoA (MNXM1106093; chebi:57384), C24H33N7O19P3S, charge -5, SMILES CC(C)(COP(=O)([O-])OP(=O)([O-])OC[C@H]1O[C@@H](N2C=NC3=C2N=CN=C3N)[C@H](O)[C@@H]1OP(=O)([O-])[O-])[C@@H](O)C(=O)NCCC(=O)NCCSC(=O)CC(=O)[O-]
- (17Z,20Z,23Z,26Z,29Z)-dotriacontapentaenoyl-CoA (MNXM145948; chebi:74259), C53H84N7O17P3S, charge -4, SMILES CC/C=C\C/C=C\C/C=C\C/C=C\C/C=C\CCCCCCCCCCCCCCCC(=O)SCCNC(=O)CCNC(=O)[C@H](O)C(C)(C)COP(=O)([O-])OP(=O)([O-])OC[C@H]1O[C@@H](N2C=NC3=C2N=CN=C3N)[C@H](O)[C@@H]1OP(=O)([O-])[O-]
- H(+) (MNXM1; mnx:PROTON), H, charge 1, SMILES [H+]
- CO2 (MNXM13; chebi:16526), CO2, charge 0, SMILES O=C=O
- 3-oxo-(19Z,22Z,25Z,28Z,31Z)-tetratriacontapentaenoyl-CoA (MNXM146098; chebi:74249), C55H86N7O18P3S, charge -4, SMILES CC/C=C\C/C=C\C/C=C\C/C=C\C/C=C\CCCCCCCCCCCCCCCC(=O)CC(=O)SCCNC(=O)CCNC(=O)[C@H](O)C(C)(C)COP(=O)([O-])OP(=O)([O-])OC[C@H]1O[C@@H](N2C=NC3=C2N=CN=C3N)[C@H](O)[C@@H]1OP(=O)([O-])[O-]
- CoA (MNXM727276; chebi:57287), C21H32N7O16P3S, charge -4, SMILES CC(C)(COP(=O)([O-])OP(=O)([O-])OC[C@H]1O[C@@H](N2C=NC3=C2N=CN=C3N)[C@H](O)[C@@H]1OP(=O)([O-])[O-])[C@@H](O)C(=O)NCCC(=O)NCCS

The same reaction in each source database:
- Rhea 36859: (17Z,20Z,23Z,26Z,29Z)-dotriacontapentaenoyl-CoA + malonyl-CoA + H(+) = 3-oxo-(19Z,22Z,25Z,28Z,31Z)-tetratriacontapentaenoyl-CoA + CO2 + CoA
